SynGO synapse annotation of Dbnl
GO-CAM causal activity model. Organism: Rattus norvegicus.
Rationale: Fig.9: "Immunogold EM localization of SH3P7 in the stratum radiatum in the CA1 region of the hippocampus" - " Immunogold labelling for SH3P7 in the stratum radiatum within the CA1 region of the hippocampus was located predominantly in the postsynaptic site (Fig.9A). In contrast, presynaptic terminals were almost devoid of SH3P7-IR. As expected, synaptophysin-positive gold particles were observed at the presynaptic site (Fig.9C)." Note: the image is quite difficult to decipher. There are independent reports of pre- and postsynaptic localization in other less resolution papers (see additional literature).. Experimental description: - "Pentobarbital-anaesthetized, 7-week-old, male Wistar rats ..."

Annotated activities:
1. activity of Dbnl [PMID 11595038]
   occurs in: presynapse (part of glutamatergic synapse (part of hippocampal formation)) [PMID 11595038]

Gene products: Dbnl